carotenoid biosynthetic gene cluster from Enterobacteriaceae bacterium DC416 (MIBiG BGC0000641)

Organism: Enterobacteriaceae bacterium DC416 (NCBI taxon 338906)
Biosynthetic class: terpene
Locus: DQ090835.1
Annotation: completeness unknown, quality questionable.

Compounds
carotenoid: C46H90O6, 738.6737 Da; SMILES C[C@H](CCCCC(C)CCC[C@@H](C)CCCC(C)CCC=C(C)C)CCC[C@H](C)CCC[C@H](C)CCCC(C)(C)O[C@@H]1[C@@H]([C@H]([C@@H]([C@H](O1)CO)O)O)O; database ids pubchem:446841

Genes, in cluster order
crtE (AAZ73139.1; 301 aa, + strand): geranylgeranyl pyrophosphate synthase. predicted role: biosynthetic, additional
crtX (AAZ73140.1; 425 aa, + strand): zeaxanthin glucosyl transferase. predicted role: biosynthetic, additional; domains MGT
crtY (AAZ73141.1; 388 aa, + strand): lycopene cyclase. predicted role: biosynthetic; domains Lycopene_cycl
crtI (AAZ73142.1; 493 aa, + strand): phytoene desaturase. predicted role: biosynthetic, additional
crtB (AAZ73143.1; 309 aa, + strand): phytoene synthase. predicted role: biosynthetic; domains phytoene_synt
AAZ73144.1 (178 aa, - strand): beta-carotene hydroxylase

References: PMID 16332796